Causal activity model. Organism: Saccharomyces cerevisiae S288C.

1. SNAP receptor activity, enabled by YKT6 [direct assay: PMID 33025734]
   occurs in: autophagosome membrane [PMID 33025734]
   part of: autophagosome-lysosome fusion [PMID 33025734]
2. activity of CPX-1676 [mutant phenotype: PMID 33025734]
   is causally upstream of or within step 3 (obsolete positive regulation of protein targeting to vacuole involved in autophagy) [mutant phenotype: PMID 33025734]
3. obsolete positive regulation of protein targeting to vacuole involved in autophagy
   input: YKT6 [PMID 33025734]
   occurs in: autophagosome membrane [PMID 33025734]
4. activity of CPX-1786 [mutant phenotype: PMID 33025734]
   is causally upstream of or within step 5 (autophagy) [mutant phenotype: PMID 33025734]
5. autophagy
   occurs in: autophagosome membrane [PMID 33025734]

Gene products: CPX-1676, CPX-1786, YKT6

Model: enabled by YKT6 Scer